3-sulfopropanoate (cpd23072) in ModelSEED biochemistry

formula C3H4O5S, charge -2, mass 154.0; SMILES O=C([O-])CCS(=O)(=O)[O-]; InChIKey OURSFPZPOXNNKX-UHFFFAOYSA-L

MetaCyc CPD-11727

Formed in:
- H2O + 3-sulfopropaldehyde + NAD-P-OR-NOP <=> 2 H+ + 3-sulfopropanoate + NADH-P-OR-NOP (rxn21137)
- H2O + NADP + 3-sulfopropaldehyde => NADPH + 2 H+ + 3-sulfopropanoate (rxn37031)
- H2O + NAD + 3-sulfopropaldehyde => NADH + 2 H+ + 3-sulfopropanoate (rxn37032)